Text mining of the figure suggests these Homo sapiens genes: IGF1, GRK6, SRC

Caption: Proposed model of the Src/IGF-IR signaling axis present in both prostate cancer Exo and cells. Our model shows signal propagation and crosstalk between IGF-IR and Src, leading to FAK activation by Src and downstream activation of proliferative signals from the PI3K/AKT pathway and the Ras-MAPK pathway. There is also potential regulation by GRK6, as all of these proteins are highly enriched in Exo. This signaling axis may be active inside of Exo and may be activated by Exo in recipient cells.
Paper: c-Src, Insulin-like growth factor I receptor, G-protein-coupled Receptor Kinases and Focal Adhesion Kinase are enriched into Prostate Cancer Cell Exosomes. Rachel M. DeRita, et al. J Cell Biochem. ;118(1):66-73. PMC5552241, F6
Pathway figure: Proposed model of the Src/IGF-IR signaling axis present in both prostate cancer Exo and cells
